Reaction: all-trans-lycopene (MNXM1364638) + Acceptor (MNXM8975) = all-trans-3,4-didehydrolycopene (MNXM2500) + a reduced two electron carrier (MNXM36)
Not balanced or not checked.
Compounds:
- all-trans-lycopene (MNXM1364638; chebi:15948), C40H56, charge 0, SMILES CC(C)=CCC/C(C)=C/C=C/C(C)=C/C=C/C(C)=C/C=C/C=C(C)/C=C/C=C(C)/C=C/C=C(\C)CCC=C(C)C
- Acceptor (MNXM8975; keggC:C00028)
- all-trans-3,4-didehydrolycopene (MNXM2500; chebi:62474), C40H54, charge 0, SMILES CC(C)=C/C=C/C(C)=C/C=C/C(C)=C/C=C/C(C)=C/C=C/C=C(C)/C=C/C=C(C)/C=C/C=C(\C)CCC=C(C)C
- a reduced two electron carrier (MNXM36; metacycM:Donor-H2), H4*, charge 0, SMILES [H][*]([H])([H])[H]

The same reaction in each source database:
- MetaCyc: all-trans-lycopene + an oxidized electron carrier => all-trans-3,4-didehydrolycopene + a reduced two electron carrier
- ModelSEED: Lycopene + Acceptor = 3,4-Dehydrolycopene + Donor-H2

Names: all-trans-lycopene desaturase; RXN-11974.c

Source identifiers: MetaCyc RXN-11974, ModelSEED rxn22283
MetaNetX MNXR117267
